Reaction: UDPglucuronate + p-Nitrophenol <-> UDP + p-Nitrophenyl-beta-D-glucuronide (SABIO-RK)

Homo sapiens: glucuronosyltransferase (EC 2.4.1.17).
  UDPglucuronate + p-Nitrophenol => p-Nitrophenyl-beta-D-glucuronide + UDP; rate law Competitive inhibition; recombinant; 37 °C; concentration(Rosmarinate) 1e-07 to 0.0002 M, concentration(Mg2+) 0.008 M, concentration(unknown compound) 0.2 mg/ml, IC50(Rosmarinate) 1.91e-05 ± 3.03e-06 M, Ki(Rosmarinate) 1.42e-05 M, concentration(UDPglucuronate) 0.002 M, concentration(p-Nitrophenol) 1.5e-05 M